Protein complexes predicted from mass spectrometry experiments, hu.MAP 3.0, confidence level 6 of 6 (1 is the highest)
Organism: Homo sapiens
Each line gives the genes, then the name.

BNC1, TRIM14, TCHHL1, PPP4R4 -> Complex 14969.1
CHST13, PLA2G3, PCSK1N -> Complex 14970.1
ARMH3, OPALIN, C3orf18 -> Complex 14971.1
TRIM38, SOCS1, RAD21, REC8, SMC1A, WAPL, STAG2, SMC1B, STAG1, USP13, CDCA5, SMC3 -> Complex 14972.1
SIGLEC5, LTA4H, PKM, PTPN11, ANP32B, GRHPR -> Complex 14973.1
VCP, UBXN2A, UBXN2B, VCF1, FGGY, ASPSCR1, NSFL1C -> Complex 14974.1
RAMP1, CALCRL, PAQR7, SMIM20, LPAR2, PIGL -> Complex 14975.1
TTI1, ARL13B, CCDC42 -> Complex 14976.1
PDE4A, ITPKB, PDE4B, PDE4D -> Complex 14977.1
CHRM4, GSPT1, VEZT -> Complex 14978.1
CYP3A7, CYSTM1 -> Complex 14979.1
UBA1, DOC2A, DOC2B, KCTD21, FAM209A, TTC21B, UBASH3B, MSRA, RPH3A -> Complex 14980.1
RIMOC1, TDP2, DUSP2, DEFB135, ATRNL1, TAFA2, SPMIP5 -> Complex 14981.1
NARS1, SNX3, EIF1B, EIF3J, LETM1, CYP1A1, HMGN1, TCEA1, ACP1, DNMT1, GTF2E2, FEN1, TSFM, RECQL, HDGF, EIF5, HDLBP, FKBP3, MESD, LRRC47, CTNNBL1, VRK1, API5, FARSB, RBM12, TMA7, SBDS, TLN1 -> Complex 14982.1
OXLD1, FMC1, TMEM38A -> Complex 14983.1
CST7, ITIH3, PHLDA2, ETNPPL, THTPA -> Complex 14984.1
OVOL1, GLI2, CDC25C, ATPSCKMT, SUFU -> Complex 14985.1
RAB27B, RAB27A, SYTL3, SYTL1, SYTL5, SYTL4, RAB3C, RETNLB, MLPH, SYTL2, RPH3AL -> Complex 14986.1
SPANXD, SPANXB1 -> Complex 14987.1
GCFC2, ZEB1, TSTD2, MTBP -> Complex 14988.1
ATG2A, ATG2B, UBTD1, WDR45 -> Complex 14989.1
A8CG34, B3GALT4, ASIC2 -> Complex 14990.1
FAM107A, MN1, LMO3 -> Complex 14991.1
DPYSL4, PLCG1, TFCP2, ALKBH1, TPRG1L, RAB20, TFCP2L1, UBP1 -> Complex 14992.1
CHST4, CHST5, CHST6 -> Complex 14993.1
ZNF853, ZNF883, GLI4, ZNF260 -> Complex 14994.1
CEP128, TSNAX -> Complex 14995.1
IFNB1, KIT, IFNAR1, MOSPD1, EDAR -> Complex 14996.1
SDHAF4, SDHAF3, SDHAF2 -> Complex 14997.1
ELAPOR2, PROM1, BMPR2, ARMH4 -> Complex 14998.1
BGLAP, POC1A -> Complex 14999.1
COTL1, Q6P1K8 -> Complex 15000.1
PPIAL4C, SERPINB9, ST3GAL3, TESK1, DDIAS -> Complex 15001.1
NEURL1B, TBC1D2 -> Complex 15002.1
PON3, CLEC2B -> Complex 15003.1
CHCHD2P9, ZNF275, P0C5Z0, ZNF335 -> Complex 15004.1
ANKRD33B, HPCAL1, MVD, NCALD, MAP3K9, HPCA, MAP3K10, SSX1, TIPARP, DTX2, MGLL -> Complex 15005.1
WRN, C6orf136, PAXX, SLC35A3 -> Complex 15006.1
DYNC1I1, DYNC1LI2, DYNLT3, PCBP4, DYNLT1, DYNC1I2, DYNC1H1, DYNLT5, DYNC2I1, DYNC2I2, DYNLRB1, DYNC1LI1 -> Complex 15007.1
SOX15, NFATC1, PPP3CB, PPP3CC, RCAN1, HMGCS2, PPP3R1, PPP3CA, NFATC3, RCAN2, NFATC4, TMEM200A, TNS4, PPP3R2, RCAN3, SIK3, FHOD1 -> Complex 15008.1
